rottlerin
Rattus norvegicus, Comparative Toxicogenomics Database, MeSH C085746

Rottlerin results in decreased activity of protein:
- Prkcd, Rps6kb1, Rps6kb2 (PMID 12720544)
- Casp3 (PMID 11880503)

Rottlerin results in decreased expression of protein:
- Gsk3a, Gsk3b (PMID 27658547)
- Irs2 (PMID 18308779)

Rottlerin results in decreased phosphorylation of protein:
- Eef2 (PMID 12720544)

Interactions in context:
- rottlerin inhibits the reaction [AGT protein affects the localization of ELAVL1 protein] (PMID 19246637)
- rottlerin inhibits the reaction [PRKCD protein promotes the reaction [Lead results in increased localization of APP protein]] (PMID 20488202)
- rottlerin inhibits the reaction [2-methylcyclopentadienyl manganese tricarbonyl results in increased activity of CASP3 protein] (PMID 11880503)
- rottlerin inhibits the reaction [Dieldrin results in increased activity of CASP3 protein] (PMID 12831855)
- rottlerin inhibits the reaction [naringin inhibits the reaction [[Oxygen deficiency co-treated with Oxygen] results in increased cleavage of and results in increased activity of CASP3 protein]] (PMID 25773745)
- rottlerin inhibits the reaction [Cadmium results in increased expression of DDIT3 protein] (PMID 27658547)
- rottlerin inhibits the reaction [Phenylephrine results in increased phosphorylation of EIF4EBP1 protein] (PMID 12720544)
- rottlerin inhibits the reaction [naringin results in increased expression of GCLC protein] (PMID 25773745)
- rottlerin inhibits the reaction [Acrolein results in increased secretion of GPT protein] (PMID 12755590)
- rottlerin inhibits the reaction [allyl alcohol results in increased secretion of GPT protein] (PMID 12755590)
- [Cadmium co-treated with rottlerin] results in decreased expression of GSK3A protein (PMID 27658547)
- [Cadmium co-treated with rottlerin] results in decreased expression of GSK3B protein (PMID 27658547)
- rottlerin inhibits the reaction [Cadmium results in increased phosphorylation of GSK3B protein] (PMID 27658547)
- rottlerin inhibits the reaction [Cadmium results in increased expression of HMOX1 protein] (PMID 27658547)
- rottlerin inhibits the reaction [naringin results in increased expression of HMOX1 protein] (PMID 25773745)
- rottlerin inhibits the reaction [PRKCD protein promotes the reaction [Lead results in increased localization of LDLR protein]] (PMID 20488202)
- rottlerin inhibits the reaction [P2RY1 protein affects the reaction [Nucleotides results in increased phosphorylation of and results in increased activity of MAPK1 protein]] (PMID 17620283)
- rottlerin inhibits the reaction [Phenylephrine results in increased activity of MAPK1 protein] (PMID 12720544)
- rottlerin promotes the reaction [Phenylephrine results in increased phosphorylation of MAPK1 protein] (PMID 14975926)
- rottlerin inhibits the reaction [P2RY1 protein affects the reaction [Nucleotides results in increased phosphorylation of and results in increased activity of MAPK3 protein]] (PMID 17620283)
- rottlerin inhibits the reaction [Phenylephrine results in increased activity of MAPK3 protein] (PMID 12720544)
- rottlerin promotes the reaction [Phenylephrine results in increased phosphorylation of MAPK3 protein] (PMID 14975926)
- rottlerin inhibits the reaction [naringin affects the localization of NFE2L2 protein] (PMID 25773745)
- rottlerin inhibits the reaction [Paraquat results in increased expression of NOX1 mRNA] (PMID 23827392)
- rottlerin inhibits the reaction [Paraquat results in increased expression of NOX1 protein] (PMID 23827392)
- rottlerin inhibits the reaction [Cadmium results in increased cleavage of PARP1 protein] (PMID 27658547)
- rottlerin inhibits the reaction [2-methylcyclopentadienyl manganese tricarbonyl results in increased cleavage of and results in increased activity of PRKCD protein] (PMID 11880503)
- rottlerin inhibits the reaction [Cadmium results in increased phosphorylation of PRKCD protein] (PMID 27658547)
- rottlerin inhibits the reaction [manganese chloride results in increased activity of PRKCD protein] (PMID 21310168)
- rottlerin inhibits the reaction [naringin results in increased phosphorylation of PRKCD protein] (PMID 25773745)
- [rottlerin results in decreased activity of PRKCD protein] which results in decreased susceptibility to 2-methylcyclopentadienyl manganese tricarbonyl (PMID 15681813)
- rottlerin inhibits the reaction [Phenylephrine results in increased activity of RPS6KB1 protein] (PMID 12720544)
- rottlerin inhibits the reaction [Phenylephrine results in increased activity of RPS6KB2 protein] (PMID 12720544)
- rottlerin inhibits the reaction [manganese chloride results in decreased activity of TH protein] (PMID 21310168)

Effects on cell and tissue processes:
- rottlerin inhibits the reaction [Buthionine Sulfoximine results in increased apoptotic DNA fragmentation], in Cells, Cultured, Hepatocytes (PMID 11118818)
- rottlerin inhibits the reaction [diethyl maleate results in increased apoptotic DNA fragmentation], in Cells, Cultured, Hepatocytes (PMID 11118818)
- rottlerin inhibits the reaction [Buthionine Sulfoximine results in increased apoptotic process], in Cells, Cultured, Hepatocytes (PMID 11118818)
- rottlerin inhibits the reaction [diethyl maleate results in increased apoptotic process], in Cells, Cultured, Hepatocytes (PMID 11118818)
- rottlerin inhibits the reaction [Cadmium results in increased autophagy], in Kidney Tubules, Proximal, Cell Line (PMID 27658547)
- rottlerin promotes the reaction [Cadmium results in increased cell death], in Kidney Tubules, Proximal, Cell Line (PMID 27658547)
- rottlerin inhibits the reaction [naringin inhibits the reaction [[Oxygen deficiency co-treated with Oxygen] results in decreased cell population proliferation]], in Heart, Myoblasts, Cell Line (PMID 25773745)
- rottlerin inhibits the reaction [Acrylamide results in decreased cellular metabolic process], in PC12 Cells (PMID 33545342)
- rottlerin inhibits the reaction [glycidamide results in decreased cellular metabolic process], in PC12 Cells (PMID 33545342)
- rottlerin inhibits the reaction [Paraquat results in increased reactive oxygen species metabolic process], in Mesencephalon, Cell Line (PMID 23827392)
- rottlerin promotes the reaction [Cadmium results in increased vacuole organization], in Kidney Tubules, Proximal, Cell Line (PMID 27658547)
